Xylan Metabolism in Thermotoga maritima MSB8
Subsystem of iLJ478, a genome-scale metabolic model of Thermotoga maritima MSB8. It holds 7 reactions and 7 genes.

1. Alpha-glucuronidase, de-branching xylan
   H2O + Xylan (4 backbone units, 1 glcur side chain) <-> D-Glucuronate + Xylotetraose  (cytosol)
   Genes: TM0055 or TM0434

2. Exo-xylosidase
   3 H2O + Xylotetraose <-> 4 D-Xylose  (cytosol)
   Genes: TM0025 or TM0076

3. Exo-xylosidase
   2 H2O + Xylotriose <-> 3 D-Xylose  (cytosol)
   Genes: TM0025 or TM0076

4. Exo-xylosidase
   H2O + Xylobiose <-> 2 D-Xylose  (cytosol)
   Genes: TM0025 or TM0076

5. Xylose isomerase, EC 5.3.1.5
   D-Xylose <-> D-Xylulose  (cytosol)
   Genes: TM1667

6. Xylanase (endo-acting) (extracellular)
   H2O + Xylan (12 backbone units, 3 glcur side chain) -> Xylan (4 backbone units, 1 glcur side chain) + Xylan (8 backbone units, 2 glcur side chain)  (extracellular space)
   Genes: TM0070 or TM0061

7. Xylanase (endo-acting) (extracellular)
   H2O + Xylan (8 backbone units, 2 glcur side chain) -> 2 Xylan (4 backbone units, 1 glcur side chain)  (extracellular space)
   Genes: TM0061 or TM0070

Genes: TM0055, TM0434, TM0025, TM0076, TM1667, TM0070, TM0061